Organism: Parabacteroides distasonis (strain ATCC 8503 / DSM 20701 / CIP 104284 / JCM 5825 / NCTC 11152)

Sub-pathway: L-histidine from 5-phospho-alpha-D-ribose 1-diphosphate
Step 1 of 9: ATP phosphoribosyltransferase, gene hisG (BDI_0966), UniProt A6LAM0, EC 2.4.2.17
  1-(5-phospho-beta-D-ribosyl)-ATP + diphosphate = 5-phospho-alpha-D-ribose 1-diphosphate + ATP [RHEA:18473]
  Cofactors: Mg(2+)
  Regulation: Feedback inhibited by histidine.
  Location: Cytoplasm
  Evidence for the pathway: by sequence model
Step 4 of 9: 1-(5-phosphoribosyl)-5-[(5-phosphoribosylamino)methylideneamino] imidazole-4-carboxamide isomerase, gene hisA (BDI_2017), UniProt A6LDI6, EC 5.3.1.16
  1-(5-phospho-beta-D-ribosyl)-5-[(5-phospho-beta-D-ribosylamino)methylideneamino]imidazole-4-carboxamide = 5-[(5-phospho-1-deoxy-D-ribulos-1-ylimino)methylamino]-1-(5-phospho-beta-D-ribosyl)imidazole-4-carboxamide [RHEA:15469]
  Location: Cytoplasm
  Evidence for the pathway: by sequence model
Step 5 of 9: Imidazole glycerol phosphate synthase subunit HisF, gene hisF (BDI_2018), UniProt A6LDI7, EC 4.3.2.10
  5-[(5-phospho-1-deoxy-D-ribulos-1-ylimino)methylamino]-1-(5-phospho-beta-D-ribosyl)imidazole-4-carboxamide + L-glutamine = D-erythro-1-(imidazol-4-yl)glycerol 3-phosphate + 5-amino-1-(5-phospho-beta-D-ribosyl)imidazole-4-carboxamide + L-glutamate + H(+) [RHEA:24793]
  Location: Cytoplasm
  Evidence for the pathway: by sequence model
Step 7 of 9: Histidinol-phosphate aminotransferase, gene hisC (BDI_0968), UniProt A6LAM2, EC 2.6.1.9
  L-histidinol phosphate + 2-oxoglutarate = 3-(imidazol-4-yl)-2-oxopropyl phosphate + L-glutamate [RHEA:23744]
  Cofactors: pyridoxal 5'-phosphate
  Evidence for the pathway: by sequence model

Pathway: L-histidine biosynthesis (amino-acid biosynthesis) in Parabacteroides distasonis (strain ATCC 8503 / DSM 20701 / CIP 104284 / JCM 5825 / NCTC 11152).
